Pathway figure: Synthetic Pathway for Compounds 6a–v
Paper: Synthesis, Antimicrobial, and Anti-inflammatory Activities of Novel 5-(1-Adamantyl)-4-arylideneamino-3-mercapto-1,2,4-triazoles and Related Derivatives. Mohamed A. Al-Omar, et al. Molecules. 2010 Apr;15(4):2526-2550. PMC6257394, SF1
